UDP-D-galactose + Paragloboside <=> UDP + IV3Gala-nLc4-Cer
KEGG reaction R05978

Equation
UDP-D-galactose + Paragloboside <=> UDP + IV3Gala-nLc4-Cer

Pathways
* Glycosphingolipid biosynthesis - lacto and neolacto series (map00601)
* Metabolic pathways (map01100)

Enzymes
* 2.4.1.152 4-galactosyl-N-acetylglucosaminide 3-alpha-L-fucosyltransferase (EC 2.4.1.87)

Orthologs
* N-acetyllactosaminide 3-alpha-galactosyltransferase (GGTA1, K00743)
